BGC638
Mus musculus, Comparative Toxicogenomics Database, MeSH C504663

BGC638 results in decreased activity of protein:
- Tyms (PMID 16357184)

Interactions in context:
- BGC638 binds to and results in decreased activity of SLC19A1 protein (PMID 16357184)
